TOP3B (topoisomerase (DNA) III beta)
Signalling relations curated in SPIKE. Organism: Homo sapiens.

- Interacts with: FBLN5 (IP) [PMID 16713569]; CHIC2 (IP) [PMID 16189514]; GRN (IP) [PMID 16713569]; KRTAP4-12 (IP) [PMID 16189514, 16713569]; ZNF408 (IP) [PMID 16189514]